GC 1 compound
Mus musculus, Comparative Toxicogenomics Database, MeSH C413355

GC 1 compound results in decreased activity of protein:
- Nfe2l2 (PMID 30114225)

GC 1 compound results in increased activity of protein:
- Stat5b (PMID 30114225)

Interactions in context:
- [GC 1 compound binds to and results in increased activity of THRB protein] which results in increased expression of CCND1 protein (PMID 20638743)
- [GC 1 compound binds to and results in increased activity of THRB protein] which results in increased expression of PCNA protein (PMID 20638743)
- GC 1 compound binds to and results in increased activity of THRB protein (PMID 20638743)
